A KEGG ortholog group

Reactions catalysed:
Dolichyl D-glucosyl phosphate + G10599 <=> Dolichyl phosphate + G00008 (R06264)

Pathways:
N-Glycan biosynthesis (map00510)
Metabolic pathways (map01100)

Modules:
N-glycan precursor biosynthesis (M00055)

Functional classification:
KEGG Orthology (KO) > Brite Hierarchies > Protein families: metabolism > Glycosyltransferases
Enzymes > 2. Transferases > 2.4  Glycosyltransferases > 2.4.1  Hexosyltransferases > 2.4.1.256  dolichyl-P-Glc:Glc2Man9GlcNAc2-PP-dolichol alpha-1,2-glucosyltransferase
Glycosyltransferases > N-Glycan biosynthesis > Dol-linked oligosaccharide

Name of this ortholog: alpha-1,2-glucosyltransferase
KEGG ortholog K03850
Symbol: ALG10
EC: 2.4.1.256

Genes in model organisms:
Homo sapiens (human): ALG10B, ALG10
Mus musculus (house mouse): Alg10
Drosophila melanogaster (fruit fly): Alg10
Caenorhabditis elegans (nematode): algn-10
Saccharomyces cerevisiae (budding yeast): DIE2
Arabidopsis thaliana (thale cress): ALG10
Rattus norvegicus (rat): Alg10
Danio rerio (zebrafish): alg10
Schizosaccharomyces pombe (fission yeast): alg10
Oryza sativa japonica (Japanese rice): 4336325

Cross-references:
CAZy: GT59

References:
Burda P and Aebi M. The ALG10 locus of Saccharomyces cerevisiae encodes the alpha-1,2 glucosyltransferase of the endoplasmic reticulum: the terminal glucose of the lipid-linked oligosaccharide is required for efficient N-linked glycosylation. Glycobiology 8:455-62 (1998) PMID:9597543
Oriol R et al. Common origin and evolution of glycosyltransferases using Dol-P-monosaccharides as donor substrate. Mol Biol Evol 19:1451-63 (2002) doi:10.1093/oxfordjournals.molbev.a004208
